5-(hydroxymethyl)-2-methylphenol (cpd35285) in ModelSEED biochemistry

formula C8H10O2, charge 0, mass 138.166; SMILES Cc1ccc(CO)cc1O; InChIKey XGYCFBRLHVWRLV-UHFFFAOYSA-N

MetaCyc CPD-18276

Formed in:
- NADH + O2 + H+ + 2,5-dimethylphenol => H2O + NAD + 5-(hydroxymethyl)-2-methylphenol (rxn44202)
Consumed in:
- NAD + 5-(hydroxymethyl)-2-methylphenol <=> NADH + H+ + 3-hydroxy-4-methylbenzaldehyde (rxn47804)